Protein: NFE2L2 (NFE2 like bZIP transcription factor 2)
Species: Homo sapiens
Database: PhosphoSitePlus regulatory sites
Protein type: DNA-binding; Transcription factor
UniProt: Q16236

Modified sites with a known effect (45):
- S40 phosphorylation: SREVFDFsQRRKEYE | function: activity, induced; protein stabilization; molecular association, regulation; intracellular localization | process: carcinogenesis, induced; carcinogenesis, inhibited; apoptosis, inhibited; cell motility, inhibited; autophagy, inhibited; transcription, induced | protein binding: HMOX1 (disrupted); KEAP1 (disrupted); LANA (induced); SIAH2 (induced) | other binding: DNA (induced) | PMID 12700136; 23645672; 25107906; 25236495; 25340789; 25505069; 26845617; 27517753; 32259797; 33403569; 36240204; 36458309
- K44 ubiquitylation: FDFSQRRkEYELEKQ | function: protein degradation; molecular association, regulation | process: transcription, altered | protein binding: VCP (induced) | PMID 28115426
- K50 ubiquitylation: RKEYELEkQKKLEKE | function: protein degradation; molecular association, regulation | process: transcription, altered | protein binding: VCP (induced) | PMID 28115426
- K52 ubiquitylation: EYELEKQkKLEKERQ | function: protein degradation; molecular association, regulation | process: transcription, altered | protein binding: VCP (induced) | PMID 28115426
- K53 ubiquitylation: YELEKQKkLEKERQE | function: protein degradation; molecular association, regulation | process: transcription, altered | protein binding: VCP (induced) | PMID 28115426
- K56 ubiquitylation: EKQKKLEkERQEQLQ | function: protein degradation; molecular association, regulation | process: transcription, altered | protein binding: VCP (induced) | PMID 28115426
- K64 ubiquitylation: ERQEQLQkEQEKAFF | function: protein degradation; molecular association, regulation | process: transcription, altered | protein binding: VCP (induced) | PMID 28115426
- K68 ubiquitylation: QLQKEQEkAFFAQLQ | function: protein degradation; molecular association, regulation | process: transcription, altered | protein binding: VCP (induced) | PMID 28115426
- K110 sumoylation: SQVAHIPkSDALYFD | function: intracellular localization | process: carcinogenesis, induced; cell growth, induced; cell motility, inhibited; transcription, induced; cell adhesion, inhibited | note: increased the antioxidant ability of NRF2 and reduced cellular ROS levels; binding to the GPX2 promoter, recruitment of the coactivator CHD-6, decreases intracellular ROS level in hepatocellular carcinoma (HCC), upregulates PHGDH expression, serine accumulation, resistance to serine starvation, SUMOylation maintains HCC tumorigenesis | PMID 31546024; 33299528
- S215 phosphorylation: VETTMVPsPEAKLTE | function: protein stabilization; molecular association, regulation; intracellular localization | process: carcinogenesis, induced; transcription, induced | protein binding: PIN1 (induced) | PMID 19668370; 34918396
- S344 phosphorylation: AEFNDSDsGISLNTS | function: protein degradation; molecular association, regulation; ubiquitination | process: transcription, inhibited | protein binding: BTRC (induced) | PMID 22751928; 32295843
- S347 phosphorylation: NDSDSGIsLNTSPSV | function: protein degradation; molecular association, regulation; ubiquitination | process: transcription, inhibited | protein binding: BTRC (induced) | PMID 22751928; 32295843
- S351 phosphorylation: SGISLNTsPSVASPE | function: protein degradation; molecular association, regulation | protein binding: BTRC (disrupted) | PMID 22751928; 32295843
- S356 phosphorylation: NTSPSVAsPEHSVES | function: protein degradation; molecular association, regulation | protein binding: BTRC (disrupted) | PMID 22751928; 32295843
- T369 phosphorylation: ESSSYGDtLLGLSDS | function: protein degradation; ubiquitination; intracellular localization | process: apoptosis, induced; transcription, inhibited | PMID 35108418
- S374 phosphorylation: GDTLLGLsDSEVEEL | function: activity, induced; protein degradation; protein stabilization; molecular association, regulation; ubiquitination | process: transcription, induced; transcription, inhibited; signaling pathway regulation | protein binding: BTRC (induced); FBW1B (induced) | PMID 31805502; 37627580
- T395 phosphorylation: VKQNGPKtPVHSSGD | function: intracellular localization | note: nuclear translocation | PMID 25909891
- S408 phosphorylation: GDMVQPLsPSQGQST | function: activity, induced; protein degradation; protein stabilization; molecular association, regulation; ubiquitination; intracellular localization | process: carcinogenesis, induced; transcription, induced; transcription, inhibited; signaling pathway regulation | protein binding: BTRC (induced); PIN1 (induced); FBW1B (induced) | PMID 19668370; 31805502; 34918396; 37627580
- S433 phosphorylation: PEKELPVsPGHRKTP | function: activity, induced; protein degradation; protein stabilization; molecular association, regulation; ubiquitination; intracellular localization | process: transcription, induced; transcription, inhibited; signaling pathway regulation | protein binding: BTRC (induced); FBW1B (induced) | PMID 25909891; 31805502; 37627580
- R437 methylation: LPVSPGHrKTPFTKD | function: molecular association, regulation | process: transcription, induced | other binding: DNA (induced) | PMID 27183873
- K438 acetylation: PVSPGHRkTPFTKDK | function: molecular association, regulation | process: transcription, induced | other binding: DNA (induced) | PMID 19273602
- T439 phosphorylation: VSPGHRKtPFTKDKH | function: intracellular localization | note: nuclear translocation | PMID 25909891
- K443 acetylation: HRKTPFTkDKHSSRL | function: molecular association, regulation | process: transcription, induced | other binding: DNA (induced) | PMID 19273602
- K445 acetylation: KTPFTKDkHSSRLEA | function: molecular association, regulation | process: transcription, induced | other binding: DNA (induced) | PMID 19273602
- K462 acetylation: TRDELRAkALHIPFP | function: molecular association, regulation | process: transcription, induced | other binding: DNA (induced) | PMID 19273602
- K472 acetylation: HIPFPVEkIINLPVV | domain bZIP_Maf | function: molecular association, regulation | process: transcription, induced | other binding: DNA (induced) | PMID 19273602
- K487 acetylation: DFNEMMSkEQFNEAQ | domain bZIP_Maf | function: molecular association, regulation | process: transcription, induced | other binding: DNA (induced) | PMID 19273602
- K506 acetylation: RDIRRRGkNKVAAQN | domain bZIP_Maf | function: molecular association, regulation | process: transcription, induced | other binding: DNA (induced) | PMID 19273602
- K508 acetylation: IRRRGKNkVAAQNCR | domain bZIP_Maf | function: molecular association, regulation | process: transcription, induced | other binding: DNA (induced) | PMID 19273602
- K516 acetylation: VAAQNCRkRKLENIV | domain bZIP_Maf | function: molecular association, regulation | process: transcription, induced | other binding: DNA (induced) | PMID 19273602
- K518 acetylation: AQNCRKRkLENIVEL | domain bZIP_Maf | function: molecular association, regulation | process: transcription, induced | other binding: DNA (induced) | PMID 19273602
- K533 acetylation: EQDLDHLkDEKEKLL | domain bZIP_Maf | function: molecular association, regulation | process: transcription, induced | other binding: DNA (induced) | PMID 19273602
- K536 acetylation: LDHLKDEkEKLLKEK | domain bZIP_Maf | function: molecular association, regulation | process: transcription, induced | other binding: DNA (induced) | PMID 19273602
- K538 acetylation: HLKDEKEkLLKEKGE | domain bZIP_Maf | function: molecular association, regulation | process: transcription, induced | other binding: DNA (induced) | PMID 19273602
- K541 acetylation: DEKEKLLkEKGENDK | domain bZIP_Maf | function: molecular association, regulation | process: transcription, induced | other binding: DNA (induced) | PMID 19273602
- K543 acetylation: KEKLLKEkGENDKSL | domain bZIP_Maf | function: molecular association, regulation | process: transcription, induced | other binding: DNA (induced) | PMID 19273602
- K548 acetylation: KEKGENDkSLHLLKK | domain bZIP_Maf | function: molecular association, regulation | process: transcription, induced | other binding: DNA (induced) | PMID 19273602
- K554 acetylation: DKSLHLLkKQLSTLY | domain bZIP_Maf | function: molecular association, regulation | process: transcription, induced | other binding: DNA (induced) | PMID 19273602
- K555 acetylation: KSLHLLKkQLSTLYL | domain bZIP_Maf | function: molecular association, regulation | process: transcription, induced | other binding: DNA (induced) | PMID 19273602
- S558 phosphorylation: HLLKKQLsTLYLEVF | domain bZIP_Maf | function: protein stabilization; intracellular localization | process: cell differentiation, inhibited; transcription, induced | PMID 19668370; 37126714
- T559 phosphorylation: LLKKQLStLYLEVFS | domain bZIP_Maf | function: intracellular localization | process: transcription, induced | note: moderate effects observed only in NFE2L2-5A mutant | PMID 19668370
- Y576 phosphorylation: RDEDGKPySPSEYSL | function: protein degradation; ubiquitination; intracellular localization | process: apoptosis, induced; transcription, inhibited | PMID 21097520; 21690096; 32295843
- S577 phosphorylation: DEDGKPYsPSEYSLQ | function: molecular association, regulation; intracellular localization | process: carcinogenesis, induced; transcription, induced | protein binding: PIN1 (induced) | PMID 19668370; 34918396
- K596 acetylation: GNVFLVPkSKKPDVK | function: molecular association, regulation; intracellular localization | process: transcription, induced | other binding: DNA (induced) | PMID 21196497
- K599 acetylation: FLVPKSKkPDVKKN_ | function: molecular association, regulation; intracellular localization | process: transcription, induced | other binding: DNA (induced) | PMID 21196497
